N-D-Glucosylarylamine (cpd02011) in ModelSEED biochemistry

formula C12H17NO5, charge 0, mass 255.0; SMILES OC[C@H]1O[C@@H](Nc2ccccc2)[C@H](O)[C@@H](O)[C@@H]1O; InChIKey LKZGXPMJCWRGTC-RMPHRYRLSA-N

KEGG C03142; MetaCyc D-GLUCOSYLARYLAMINE

Formed in:
- UDP-glucose + Aniline <=> UDP + H+ + N-D-Glucosylarylamine (rxn01720, EC 2.4.1.71)
- 5 H+ + Aryl-Amines + UDP-GLUCOSE <=> UDP + N-D-Glucosylarylamine (rxn19195, EC 2.4.1.71)
- UDP-glucose + Aryl-Amines <=> UDP + H+ + N-D-Glucosylarylamine (rxn47249, EC 2.4.1.71)